HOXB5 (Homo sapiens): relations recorded in Comparative Toxicogenomics Database
Gene-to-gene relations here were derived automatically, often by joining two papers through a shared chemical. They need not mean that one gene acts on the other.

HOXB5 has its expression controlled by INS [PMID 28628672].
HOXB5 has its state changed by AQP7 [PMID 11972053, 32406909]; AQP9 [PMID 11972053, 19341753, 32406909]; AS3MT [PMID 28537708, 32406909]; CTSL [PMID 23968587, 32406909]; GSTO1 [PMID 16930657, 32406909]; PNP [PMID 12928150, 19248796, 32406909]; SLCO1B1 [PMID 16479312, 32406909].
HOXB5 is affected by 3-isobutyl-1-methyl-7H-xanthine [PMID 28628672]; 4,4'-sulfonyldiphenol [PMID 28628672, 31601247]; Arsenic [PMID 21291286]; CGP 52608 [PMID 28238834]; CHIR 99021; N(alpha)-methyl-L-tryptophan [PMID 31054353]; Resveratrol [PMID 23557933]; aflatoxin B1 [PMID 27153756, 28458013]; all-trans-retinoic acid [PMID 16604517, 16788091, 17138961, 21934132, 28689802, 31711903]; amosite asbestos [PMID 29626692]; aristolochic acid A [PMID 33212167]; arsenite(3-) [PMID 32406909]; bisphenol A [PMID 27685785]; butanal [PMID 26079696]; crocidolite asbestos [PMID 29626692]; curcumin [PMID 18421014]; dexamethasone [PMID 28628672]; indometacin [PMID 28628672]; methylisothiazolinone [PMID 31629900]; nickel atom [PMID 24768652, 25583101]; permethrin [PMID 37047231]; silicon dioxide [PMID 25895662]; sodium arsenite [PMID 25199682]; sodium tungstate [PMID 26164860]; thapsigargin [PMID 29453283].
HOXB5 is affected by triclosan [PMID 30510588]; tunicamycin [PMID 29453283]; valproic acid [PMID 22045034, 25979313].
HOXB5 is in a complex with G3BP1; RORA.